Reaction: diphosphate + AMP + S-acetyl-O-[2'-(5-phosphoribosyl)-3'-dephospho-CoA]-L-serine(3-) residue = acetate + ATP + O-[2'-(5-phosphoribosyl)-3'-dephospho-CoA]-L-serine residue
Mass and charge balanced.
Compounds:
- diphosphate (MNXM11; chebi:33019), HO7P2, charge -3, SMILES [H]OP(=O)([O-])OP(=O)([O-])[O-]
- AMP (MNXM728294; chebi:456215), C10H12N5O7P, charge -2, SMILES NC1=NC=NC2=C1N=CN2[C@@H]1O[C@H](COP(=O)([O-])[O-])[C@@H](O)[C@H]1O
- S-acetyl-O-[2'-(5-phosphoribosyl)-3'-dephospho-CoA]-L-serine(3-) residue (MNXM730565; chebi:137976), C31H46N8O22P3S*2, charge -3, SMILES [*]N[C@@H](COP(=O)([O-])OC[C@H]1O[C@H](O[C@@H]2[C@H](O)[C@@H](COP(=O)([O-])OP(=O)([O-])OCC(C)(C)[C@@H](O)C(=O)NCCC(=O)NCCSC(C)=O)O[C@H]2N2C=NC3=C2N=CN=C3N)[C@H](O)[C@@H]1O)C([*])=O
- acetate (MNXM26; chebi:30089), C2H3O2, charge -1, SMILES CC(=O)[O-]
- ATP (MNXM3; chebi:30616), C10H12N5O13P3, charge -4, SMILES NC1=NC=NC2=C1N=CN2[C@@H]1O[C@H](COP(=O)([O-])OP(=O)([O-])OP(=O)([O-])[O-])[C@@H](O)[C@H]1O
- O-[2'-(5-phosphoribosyl)-3'-dephospho-CoA]-L-serine residue (MNXM728735; chebi:82683), C29H44N8O21P3S*2, charge -3, SMILES [*]N[C@@H](COP(=O)([O-])OC[C@H]1O[C@H](O[C@@H]2[C@H](O)[C@@H](COP(=O)([O-])OP(=O)([O-])OCC(C)(C)[C@@H](O)C(=O)NCCC(=O)NCCS)O[C@H]2N2C=NC3=C2N=CN=C3N)[C@H](O)[C@@H]1O)C([*])=O

The same reaction in each source database:
- MetaCyc: a holo [citrate lyase acyl-carrier protein] + acetate + ATP => an acetyl-holo [citrate lyase acyl-carrier protein] + diphosphate + AMP
- MetaCyc: [a holo malonate decarboxylase acyl-carrier-protein] + ATP + acetate => an acetyl-[holo malonate decarboxylase acyl-carrier protein] + AMP + diphosphate

Names: [citrate (pro-3S)-lyase] ligase; acetate--[acyl-carrier protein] ligase
EC numbers: 6.2.1.22 ([citrate (pro-3S)-lyase] ligase); 6.2.1.35 (acetate--[acyl-carrier protein] ligase)
Source identifiers: MetaCyc CITC-RXN, MetaCyc RXN-9776
MetaNetX MNXR115779
